Steroid metabolism in Homo sapiens
Subsystem of Recon3D, a genome-scale metabolic model of Homo sapiens, version 3.01. It holds 116 reactions and 61 genes.

- 3'-Phosphoadenylyl Sulfate + 17Beta-Hydroxy-5Alpha-Androstan-3-One → H+ + Adenosine 3,5-Bismonophosphate + 5Alpha-Dihydrotestosterone Sulfate in the cytosol. 5Alpha-Dihydrotestosterone Sulfotransferase (EC 2.8.2.2), encoded by SULT2A1 or SULT1A3. PMID 1588921, 16399349.
- H+ + NADPH + Cortisone ⇌ NADP+ + Cortisol in the endoplasmic reticulum. 11-Beta-Hydroxysteroid Dehydrogenase Type 1 (EC 1.1.1.146), encoded by HSD11B1 or HSD11B1. PMID 11673786, 15466942, 7859916.
- H+ + NADH + Cortisone ⇌ NAD+ + Cortisol in the endoplasmic reticulum. 11-Beta-Hydroxysteroid Dehydrogenase Type 2 (EC 1.1.1.27), encoded by HSD11B2. PMID 11673786, 15466942, 7859916.
- H+ + NADPH + Cortisol → Acetaldehyde + H2O + NADP+ + 11Beta-Hydroxyandrost-4-Ene-3,17-Dione in the endoplasmic reticulum. RE2768 (EC 2.3.1.65), encoded by CYP17A1. PMID 10049998.
- 2 Oxygen + H+ + NADPH + Cholesterol → 2 H2O + NADP+ + 4-Methylpentanal + Pregnenolone in the mitochondrion. Cytochrome P450 11A1, Mitochondrial [Precursor] (EC 1.14.15.67), encoded by CYP11A1. PMID 16232916. reaction sequence mx steps, grouped into single reaction uses adrenal ferredoxin NJ
- 11-Deoxycorticosterone + Oxygen + H+ + NADPH → H2O + NADP+ + Corticosterone in the mitochondrion. Steroid 11-Beta-Hydroxylase (EC 1.14.15.4), encoded by CYP11B1. PMID 1741400. Characterization of cyp11b1 activity in transfected cos-7 cells using 11-deoxycorticosterone (DOC) as substrate and corticosterone formation quantifed by HPLC
- Oxygen + H+ + NADPH + Corticosterone → H2O + NADP+ + 18-Hydroxycorticosterone in the mitochondrion. Corticosterone 18-Monooxygenase (EC 1.14.15.5), encoded by CYP11B2. PMID 2592361, 2256920.
- Oxygen + H+ + NADPH + 18-Hydroxycorticosterone → 2 H2O + NADP+ + Aldosterone in the mitochondrion. Corticosterone 18-Monooxygenase (EC 1.14.15.5), encoded by CYP11B2. PMID 2592361, 2256920.
- 11-Deoxycortisol + Oxygen + H+ + NADPH → H2O + NADP+ + Cortisol in the mitochondrion. Steroid 11-Beta-Hydroxylase (EC 1.14.15.4), encoded by CYP11B1. PMID 15755848, 1741400. both PMID's refer to enzymatic data being characterised in transfected (with human cyp11b1) cos-7 cells for the conversion of  11-deoxycortisol to cortisol
- Oxygen + H+ + 2 NADPH + Cortisol → 2 H2O + 2 NADP+ + Acetate + 11Beta-Hydroxyandrost-4-Ene-3,17-Dione in the mitochondrion. RE2768, encoded by CYP17A1. PMID 10049998.
- 11-Deoxycorticosterone + 2 Oxygen + H+ + NADPH → 2 H2O + NADP+ + Aldosterone in the mitochondrion. Steroid 11-Beta-Hydroxylase (EC 1.14.15.4), encoded by CYP11B2. PMID 1741400. Characterization of cyp11b1 activity in transfected cos-7 cells using 11-deoxycorticosterone (DOC) as substrate and quantifying aldosterone production by HPLC
- H2O + 3Beta-Hydroxyandrost-5-En-17-One 3-Sulfate → H+ + 3Beta-Hydroxyandrost-5-En-17-One + Sulfate in the endoplasmic reticulum. Steryl-Sulfatase (EC 3.1.6.2), encoded by STS. PMID 2668275, 6957717.
- NAD+ + 3Beta-Hydroxyandrost-5-En-17-One → H+ + NADH + Androst-4-Ene-3,17-Dione in the endoplasmic reticulum. 3 Beta-Hydroxysteroid Dehydrogenase/Delta 5->4-Isomerase Type I (EC 5.3.3.1), encoded by HSD3B2. PMID 12832414. kinetic studies done with recombinant human cDNA transfected into baculovirus
- H+ + NADH + Androst-4-Ene-3,17-Dione → NAD+ + Testosterone in the endoplasmic reticulum. 17-Beta-Hydroxysteroid Dehydrogenase (EC 1.1.1.62), encoded by HSD17B2. PMID 8099587. microsomal NAD as cofactor HSD type 2 recheck/confirm comparmentalization - type 1: cytosol, types 2,3: microsomes NJ
- 2 Oxygen + NADPH + Testosterone → 2 H2O + NADP+ + Estradiol + Formate in the endoplasmic reticulum. Aromatase (EC 1.14.14.1), encoded by CYP19A1 or CYP19A1. PMID 2208160. human aromatase cDNA transfected cell lines used and kinetic properties described with tritiated androstenedione as substrate
- Oxygen + H+ + NADPH + Estradiol → H2O + NADP+ + 4-Hydroxyestradiol in the endoplasmic reticulum. Cytochrome P450 1B1 (EC 1.14.14.1), encoded by CYP1B1 or CYP3A4. PMID 15579107, 8910454. _4 hydroxylation of 17 beta estradiol NJ
- Estradiol + Uridine-5'-Diphosphate-Glucuronate → 17Beta-Estradiol 3-Glucosiduronic Acid + Uridine Diphosphate in the endoplasmic reticulum. UDP-Glucuronosyltransferase 1-10 Precursor, Microsomal (EC 2.4.1.17), encoded by UGT1A10 or UGT1A8. PMID 15117964, 9295054.
- Bilirubin + Uridine-5'-Diphosphate-Glucuronate ⇌ Mono(Glucosyluronic Acid)Bilirubin + Uridine Diphosphate in the endoplasmic reticulum. UDP-Glucuronosyltransferase 1-10 Precursor, Microsomal (EC 2.4.1.17), encoded by UGT1A8. PMID 7945246. bil is taken up by cell - made reversible (actual measurements of deltaG/reversibility not described in literature currently) NJ. rate of estradiol (alpha and beta) glucuronidation by human bilirubin UGT quantified
- Oxygen + H+ + NADPH + Estradiol → H2O + NADP+ + Estriol in the endoplasmic reticulum. ESTRr, no gene assigned.
- Estriol + Uridine-5'-Diphosphate-Glucuronate → 16-Glucuronide-Estriol + Uridine Diphosphate in the endoplasmic reticulum. UDP-Glucuronosyltransferase 1-10 Precursor, Microsomal (EC 2.4.1.17), encoded by UGT2B4 or UGT1A10 or UGT2B28 or UGT1A8. PMID 11300766, 15117964, 8333863, 9295054.
- Oxygen + H+ + NADPH + Testosterone → H2O + NADP+ + W Hydroxy Testosterone in the endoplasmic reticulum. Cytochrome P450 P450 3A43 (EC 1.14.14.1), encoded by CYP3A43 or CYP3A43 or CYP3A43. PMID 15579107. omega hydroxylation of testosterone NJ
- Oxygen + H+ + NADPH + Testosterone → 6-Beta-Hydroxy Testosterone + H2O + NADP+ in the endoplasmic reticulum. Cytochrome P450 P450 3A7 (EC 1.14.14.1), encoded by CYP3A7. PMID 15579107, 2722762. _3 beta hydroxylation of testosterone NJ
- H+ + NADPH + Testosterone → 17Beta-Hydroxy-5Alpha-Androstan-3-One + NADP+ in the endoplasmic reticulum. 3-Oxo-5-Alpha-Steroid 4-Dehydrogenase (EC 1.3.99.5), encoded by SRD5A2 or SRD5A1. PMID 2339109. there are actually two types, but the difference between them lies in optimal pH function - grouped as one reaction at his point to eliminate redundancy. NADP known to be cofactor NJ. human 5alpha-HSD activity determined in transfected COS cells using C-14 labelled testosterone as substrate
- 17Beta-Hydroxy-5Alpha-Androstan-3-One + Uridine-5'-Diphosphate-Glucuronate → 5Alpha-Dihydrotestosterone Glucuronide + Uridine Diphosphate in the endoplasmic reticulum. UDP-Glucuronosyltransferase 1-10 Precursor, Microsomal (EC 2.4.1.17), encoded by UGT2B28. PMID 11300766.
- Testosterone + Uridine-5'-Diphosphate-Glucuronate → Uridine Diphosphate + Testosterone 3-Glucosiduronic Acid in the endoplasmic reticulum. UDP-Glucuronosyltransferase 1-10 Precursor, Microsomal (EC 2.4.1.17), encoded by UGT1A10 or UGT2B28 or UGT1A8. PMID 11300766, 15117964, 9295054.
- 2 Oxygen + NADPH + Androst-4-Ene-3,17-Dione → 2 H2O + NADP+ + Estrone + Formate in the endoplasmic reticulum. Aromatase (EC 1.14.14.1), encoded by CYP19A1 or CYP19A1. PMID 16322257. Kinetic parameters determined for wild type aromatase and allozymes with tritiated androstenedione as substrate
- H+ + NADPH + Estrone → NADP+ + Estradiol in the endoplasmic reticulum. Testicular 17-Beta-Hydroxysteroid Dehydrogenase (EC 1.1.1.62), encoded by HSD17B7. PMID 12732193. Recombinant cDNA from human granulosa cells were purified and used in an enzyme assay, Km and Kcat values quantified
- H+ + NADH + Estrone → NAD+ + Estradiol in the endoplasmic reticulum. 17-Beta-Hydroxysteroid Dehydrogenase (EC 1.1.1.62), encoded by HSD17B2. PMID 8099587. microsomal NAD as cofactor HSD type 2 recheck/confirm comparmentalization - type 1: cytosol, types 2,3: microsomes NJ
- Estrone + Uridine-5'-Diphosphate-Glucuronate → Estrone 3-Glucosiduronic Acid + Uridine Diphosphate in the endoplasmic reticulum. UDP-Glucuronosyltransferase 1-10 Precursor, Microsomal (EC 2.4.1.17), encoded by UGT1A10 or UGT1A8. PMID 15117964, 9295054.
- H+ [cytosol] + NADPH [endoplasmic reticulum] + Estrone [endoplasmic reticulum] → NADP+ [endoplasmic reticulum] + Estradiol [endoplasmic reticulum]. 17Beta-Estradiol 17-Dehydrogenase (EC 1.1.1.62, 1.1.1.64), encoded by HSD17B6 or HSD17B2 or HSD17B7P2 or HSD17B1 or HSD17B8 or HSD17B7 or HSD17B12 or HSD17B11 or HSD17B8 or HSD17B8 or HSD17B8 or HSD17B8 or HSD17B8. PMID 19027824.
- H+ + NADPH + Androst-4-Ene-3,17-Dione → NADP+ + 5Alpha-Androstane-3,17-Dione in the endoplasmic reticulum. 3-Oxo-5-Alpha-Steroid 4-Dehydrogenase (EC 1.3.99.5), encoded by SRD5A1 or SRD5A2. PMID 14643063. see PMID: 14643063 there are actually two types, but the difference between them lies in optimal pH function - grouped as one reaction at his point to eliminate redundancy. NADP known to be cofactor NJ
- H+ + NADH + 5Alpha-Androstane-3,17-Dione ⇌ Androsterone + NAD+ in the endoplasmic reticulum. 3 Alpha-Hydroxysteroid Dehydrogenase (Type 3) (EC 1.1.1.225), encoded by AKR1C4. PMID 14643063, 7650035. Microsomal rxn see PMID: 14643063 substrate specificity still not clear (nad vs nadp) NJ
- 1.5 Oxygen + Androsterone + H+ + NADPH → 2 H2O + NADP+ + 16Alpha-Hydroxydehydroepiandrosterone in the endoplasmic reticulum. 17-Beta-Hydroxysteroid Dehydrogenase (Type 7) (EC 1.1.1.62), encoded by HSD17B7. PMID 14643063. see PMID: 14643063 inferred use of O2 for oxidation - biochemical details have not yet been experimentally elucidated NJ
- H+ + NADH + 16Alpha-Hydroxydehydroepiandrosterone → H2O + NAD+ + 5Alpha-Androstane-3,17-Dione in the endoplasmic reticulum. 3 Beta-Hydroxysteroid Dehydrogenase Type 1 (EC 1.1.1.62), encoded by HSD3B2. PMID 11384872, 14643063. see PMID: 14643063 specific cofactors/etc have not yet been determined - largely inferred NJ
- H+ + NADPH + 5Alpha-Androstane-3,17-Dione ⇌ Androsterone + NADP+ in the endoplasmic reticulum. 3 Alpha-Hydroxysteroid Dehydrogenase (Type 3) (EC 1.1.1.225), encoded by AKR1C4. PMID 14643063, 7650035. Microsomal rxn see PMID: 14643063 substrate specificity still not clear (nad vs nadp) NJ
- Androsterone + Uridine-5'-Diphosphate-Glucuronate → Androsterone 3-Glucosiduronic Acid + Uridine Diphosphate in the endoplasmic reticulum. UDP-Glucuronosyltransferase 1-10 Precursor, Microsomal (EC 2.4.1.17), encoded by UGT2B7 or UGT1A10 or UGT2B28 or UGT1A8 or UGT2B17. PMID 11300766, 14643063, 15117964, 9295054.
- H+ + NADPH + 16Alpha-Hydroxydehydroepiandrosterone → H2O + NADP+ + 5Alpha-Androstane-3,17-Dione in the endoplasmic reticulum. 3 Beta-Hydroxysteroid Dehydrogenase Type 1, encoded by HSD3B2. PMID 11384872, 14643063. see PMID: 14643063 specific cofactors/etc have not yet been determined - largely inferred NJ
- H+ + NADPH + Androst-4-Ene-3,17-Dione → NADP+ + Testosterone in the endoplasmic reticulum. Testicular 17-Beta-Hydroxysteroid Dehydrogenase (EC 1.1.1.62), encoded by HSD17B3. PMID 12429500. Human kidney cell line used and Km/Vmax quantified
- H2O + 17Alpha-Hydroxypregnenolone Sulfate ⇌ H+ + 17Alpha-Hydroxypregnenolone + Sulfate in the endoplasmic reticulum. Steryl-Sulfatase (EC 3.1.6.2), encoded by STS. PMID 10049998, 1606923.
- NAD+ + 17Alpha-Hydroxypregnenolone → H+ + NADH + 17Alpha-Hydroxyprogesterone in the endoplasmic reticulum. 3 Beta-Hydroxysteroid Dehydrogenase/Delta 5->4-Isomerase Type I (EC 5.3.3.1), encoded by HSD3B2. PMID 12205101. Human 3betaHSD type1 recombinantly expressed in baculovirus, kinetic parameters determined using 17alpha-hydroxypregnenolone as substrate and isomerase activity quantified with dehydroepiandrosterone as substrate
- 0.5 Oxygen + H+ + NADPH + 17Alpha-Hydroxyprogesterone → Acetaldehyde + H2O + NADP+ + Androst-4-Ene-3,17-Dione in the endoplasmic reticulum. Cytochrome P450 17A1 (EC 1.14.99.9), encoded by CYP17A1. PMID 12915666. ER noted in locuslink ref - RETURN AND CHECK AFTER DEEPER LIT SEARCH NJ. Kinetic parameters quantified using microsomal proteins from fetal testicular tissue with tritiated hydroxy-progesterone as substrate
- Oxygen + H+ + NADPH + 17Alpha-Hydroxyprogesterone → 11-Deoxycortisol + H2O + NADP+ in the endoplasmic reticulum. Steroid 21-Hydroxylase (EC 1.14.99.10), encoded by CYP21A2. PMID 16541276, 18381579, 18381580. aka CYP21B NJ. human cyp21a2 kinetic activity characterised in transfected cos-1 cells with tritiated hydroxy-progesterone and progesterone as substrates
- Oxygen + NADPH + 17Alpha-Hydroxyprogesterone → H2O + NADP+ + Androst-4-Ene-3,17-Dione + Acetate in the endoplasmic reticulum. RE1096R (EC 2.4.1.17), encoded by CYP17A1. PMID 10049998, 7578007.
- 0.5 Oxygen + H+ + NADPH + 17Alpha-Hydroxypregnenolone → Acetaldehyde + H2O + NADP+ + 3Beta-Hydroxyandrost-5-En-17-One in the endoplasmic reticulum. Cytochrome P450 17A1 (EC 1.14.99.9), encoded by CYP17A1. PMID 12915666, 7893148. ER noted in locuslink ref - RETURN AND CHECK AFTER DEEPER LIT SEARCH NJ. PMID_12915666 quantifies kinetic parameters using microsomal proteins from fetal testicular tissue with tritiated hydroxy-pregnenolone as substrate
- Oxygen + NADPH + 17Alpha-Hydroxypregnenolone → H2O + NADP+ + 3Beta-Hydroxyandrost-5-En-17-One + Acetate in the endoplasmic reticulum. RE1134R (EC 2.4.1.17), encoded by CYP17A1. PMID 10049998, 7578007.
- H2O + Cholesterol Sulfate ⇌ H+ + Cholesterol + Sulfate in the endoplasmic reticulum. Steryl-Sulfatase (EC 3.1.6.2), encoded by STS. PMID 10049998, 1606923.
- H2O + Pregnenolone Sulfate ⇌ H+ + Pregnenolone + Sulfate in the endoplasmic reticulum. Steryl-Sulfatase (EC 3.1.6.2), encoded by STS. PMID 10049998, 1606923.
- NAD+ + Pregnenolone → H+ + NADH + Progesterone in the endoplasmic reticulum. 3 Beta-Hydroxysteroid Dehydrogenase/Delta 5->4-Isomerase Type I (EC 5.3.3.1), encoded by HSD3B2. PMID 16023337. progesterone prduction measured after the incubation of human granulosa cells with pregnenolone
- Oxygen + H+ + NADPH + Progesterone → H2O + NADP+ + 17Alpha-Hydroxyprogesterone in the endoplasmic reticulum. Cytochrome P450 17A1 (EC 1.14.99.9), encoded by CYP17A1. PMID 7893148. ER inferred from lit ref  - RETURN AND CHECK AFTER DEEPER LIT SEARCH NJ. Kinetic studies conducted with recombinant e.coli transfected with human p450c17 with progesterone used as substrate and 17alpha-hydroxyprogesterone formation quantified
- Oxygen + H+ + NADPH + Progesterone → 11-Deoxycorticosterone + H2O + NADP+ in the endoplasmic reticulum. Steroid 21-Hydroxylase (EC 1.14.99.10), encoded by CYP21A2. PMID 16541276, 18381579, 18381580. aka CYP21B NJ. human cyp21a2 kinetic activity characterised in transfected cos-1 cells with tritiated hydroxy-progesterone and progesterone as substrates
- Oxygen + H+ + NADPH + Pregnenolone → H2O + NADP+ + 17Alpha-Hydroxypregnenolone in the endoplasmic reticulum. Cytochrome P450 17A1 (EC 1.14.99.9), encoded by CYP17A1. PMID 7893148. cytosolic by default - RETURN AND CHECK AFTER DEEPER LIT SEARCH NJ. Kinetic studies conducted with recombinant e.coli transfected with human p450c17 with pregnenolone as substrate
- H2O + Estrone 3-Sulfate → H+ + Estrone + Sulfate in the endoplasmic reticulum. Steryl-Sulfatase (EC 3.1.6.2), encoded by STS. PMID 2668275, 6957717.
- 3'-Phosphoadenylyl Sulfate + Testosterone → H+ + Adenosine 3,5-Bismonophosphate + Testosterone Sulfate in the cytosol. Testosterone Sulfotransferase (EC 2.8.2.2), encoded by SULT2A1 or SULT2A1 or SULT1A3. PMID 1588921, 16399349.
- Bilirubin + 2 Uridine-5'-Diphosphate-Glucuronate → Bis(Beta-Glucosyluronate)Bilirubin + 2 Uridine Diphosphate in the endoplasmic reticulum. UDP-Glucuronosyltransferase 1-10 Precursor, Microsomal (EC 2.4.1.17), encoded by UGT1A10 or UGT1A8 or UGT1A6 or UGT1A5 or UGT1A9 or UGT1A1 or UGT1A3 or UGT1A7 or UGT1A4. PMID 15117964, 9295054.
- Uridine-5'-Diphosphate-Glucuronate + 3Alpha-Hydroxy-5Beta-Androstan-17-One → 3Alpha-Hydroxy-5Beta-Androstan-17-One 3-Glucosiduronic Acid + Uridine Diphosphate in the endoplasmic reticulum. UDP-Glucuronosyltransferase 1-10 Precursor, Microsomal (EC 2.4.1.17), encoded by UGT1A10 or UGT1A8. PMID 15117964, 9295054.
- Oxygen + NADPH + 17Alpha-Hydroxyprogesterone → H2O + NADP+ + Acetate + Androst-4-Ene-3,17-Dione in the mitochondrion. RE1096 (EC 2.4.1.17), encoded by CYP17A1. PMID 10049998, 7578007.
- H2O + 17Alpha-Hydroxypregnenolone Sulfate ⇌ H+ + Sulfate + 17Alpha-Hydroxypregnenolone in the cytosol. Steryl-Sulfatase (EC 3.1.6.2), encoded by STS. PMID 10049998, 1606923.
- NAD+ + 17Alpha-Hydroxypregnenolone → H+ + NADH + 17Alpha-Hydroxyprogesterone in the cytosol. 3 Beta-Hydroxysteroid Dehydrogenase/Delta 5->4-Isomerase Type I (EC 5.3.3.1), encoded by HSD3B1. PMID 12205101. Human 3betaHSD type1 recombinantly expressed in baculovirus, kinetic parameters determined using 17alpha-hydroxypregnenolone as substrate and isomerase activity quantified with dehydroepiandrosterone as substrate
- Oxygen + NADPH + 17Alpha-Hydroxyprogesterone → H2O + NADP+ + Acetate + Androst-4-Ene-3,17-Dione in the cytosol. RE1096 (EC 2.4.1.17), no gene assigned. PMID 10049998, 7578007.
- NADP+ + Testosterone ⇌ H+ + NADPH + Androst-4-Ene-3,17-Dione in the cytosol. 17Beta-Estradiol 17-Dehydrogenase (EC 1.1.1.62), encoded by RDH8. PMID 10049998.
- Oxygen + H+ + NADPH + Androst-4-Ene-3,17-Dione → H2O + NADP+ + 19-Hydroxyandrost-4-Ene-3,17-Dione in the cytosol. Hydroxylation of Androst-4-Ene-3, 17-Dione (EC 1.14.14.1), encoded by CYP2D6. PMID 21962087. smiley solution for gap filling
- Oxygen + H+ + NADPH + 17Alpha-Hydroxyprogesterone → 11-Deoxycortisol + H2O + NADP+ in the cytosol. Steroid 21-Monooxygenase (EC 1.14.99.10), encoded by CYP21A2 or CYP21A2 or CYP21A2. PMID 3487786, 3038528.
- Oxygen + H+ + NADPH + 17Alpha-Hydroxyprogesterone → H2O + NADP+ + 4-Pregnene-11Beta,17Alpha-Diol-3,20-Dione in the cytosol. Steroid, Reduced-Adrenal-Ferredoxin:Oxygen Oxidoreductase (11-Hydroxylating) (EC 1.14.15.4), encoded by CYP11B1 or CYP11B2.
- H2O + NADP+ + 4-Pregnene-11Beta,17Alpha-Diol-3,20-Dione → Oxygen + H+ + NADPH + 11Beta-Hydroxyprogesterone in the cytosol. Steroid, Hydrogen-Donor:Oxygen Oxidoreductase (17-Alpha-Hydroxylating) (EC 1.14.99.9), encoded by CYP17A1.
- Oxygen + H+ + NADPH + 11Beta-Hydroxyprogesterone → H2O + NADP+ + Corticosterone in the cytosol. 11Beta-Hydroxyprogesterone, Hydrogen-Donor:Oxygen Oxidoreductase (21-Hydroxylating) (EC 1.14.99.10), encoded by CYP21A2 or CYP21A2 or CYP21A2.
- Oxygen + NADPH + 17Alpha-Hydroxypregnenolone → H2O + NADP+ + Acetate + 3Beta-Hydroxyandrost-5-En-17-One in the cytosol. RE1134 (EC 2.4.1.17), no gene assigned. PMID 10049998, 7578007.
- 3'-Phosphoadenylyl Sulfate + 3Beta-Hydroxyandrost-5-En-17-One → H+ + Adenosine 3,5-Bismonophosphate + 3Beta-Hydroxyandrost-5-En-17-One 3-Sulfate in the cytosol. Dehydroepiandrosterone Sulfotransferase (EC 2.8.2.2), encoded by SULT1E1 or SULT2A1 or SULT1A3. PMID 11535246, 1588921.
- H2O + 3Beta-Hydroxyandrost-5-En-17-One 3-Sulfate → H+ + 3Beta-Hydroxyandrost-5-En-17-One + Sulfate in the cytosol. Steryl-Sulfatase (EC 3.1.6.2), encoded by STS. PMID 2668275, 6957717.
- H2O + Cholesterol Sulfate ⇌ H+ + Cholesterol + Sulfate in the cytosol. Steryl-Sulfatase (EC 3.1.6.2), encoded by STS. PMID 10049998, 1606923.
- 3'-Phosphoadenylyl Sulfate + Cholesterol → H+ + Adenosine 3,5-Bismonophosphate + Cholesterol Sulfate in the cytosol. Steroid Sulfotransferase (EC 2.8.2.2), encoded by SULT2B1 or SULT1A3. PMID 12145317, 9799594.
- Oxygen + 2 H+ + Cholesterol + 2 Reduced-Adrenal-Ferredoxin → H2O + 20-Hydroxycholesterol + 2 Oxidized-Adrenal-Ferredoxin in the cytosol. Cholesterol:Oxygen Oxidoreductase (Side-Chain-Cleaving) (EC 1.14.15.6), encoded by CYP11A1.
- Oxygen + H+ + NADPH + 20-Hydroxycholesterol → H2O + NADP+ + 17Alpha,20Alpha-Dihydroxycholesterol in the cytosol. 20Alpha-Hydroxycholesterol, Hydrogen-Donor:Oxygen Oxidoreductase (17-Alpha-Hydroxylating) (EC 1.14.99.9), encoded by CYP17A1.
- 2 Oxygen + 4 H+ + 4 Reduced-Adrenal-Ferredoxin + 17Alpha,20Alpha-Dihydroxycholesterol → 3 H2O + 4-Methylpentanal + 17Alpha-Hydroxypregnenolone + 4 Oxidized-Adrenal-Ferredoxin in the cytosol. 17Alpha, 20Alpha-Dihydroxycholesterol:Oxygen Oxidoreductase (Side-Chain-Cleaving) (EC 1.14.15.6), encoded by CYP11A1.
- Oxygen + H+ + NADPH + 17Alpha-Hydroxypregnenolone → H2O + NADP+ + 17Alpha,21-Dihydroxypregnenolone in the cytosol. 17Alpha-Hydroxypregnenolone, Hydrogen-Donor:Oxygen Oxidoreductase (21-Hydroxylating) (EC 1.14.99.10), encoded by CYP21A2 or CYP21A2 or CYP21A2.
- NAD+ + 17Alpha,21-Dihydroxypregnenolone → 11-Deoxycortisol + H+ + NADH in the cytosol. 3Beta-Hydroxy-Delta5-Steroid Dehydrogenase (EC 1.1.1.145, 5.3.3.1), encoded by HSD3B1 or HSD3B2.
- Oxygen + 2 H+ + Reduced-Ferredoxin + 17Alpha,21-Dihydroxypregnenolone → H2O + Oxidized-Ferredoxin + 11Beta,17Alpha,21-Trihydroxypregnenolone in the cytosol. 17Alpha, 21-Dihydroxypregnenolone:Oxygen Oxidoreductase (11-Hydroxylating) (EC 1.14.15.4), encoded by CYP11B1 or CYP11B2.
- NAD+ + 11Beta,17Alpha,21-Trihydroxypregnenolone → H+ + NADH + Cortisol in the cytosol. 3Beta-Hydroxy-Delta5-Steroid Dehydrogenase (EC 1.1.1.145, 5.3.3.1), encoded by HSD3B1 or HSD3B2.
- Oxygen + H+ + 2 NADPH + Cortisol → 2 H2O + 2 NADP+ + Acetate + 11Beta-Hydroxyandrost-4-Ene-3,17-Dione in the cytosol. RE2768, no gene assigned. PMID 10049998.
- H2O + NADP+ + Cortisol → Oxygen + H+ + NADPH + 4-Pregnene-11Beta,17Alpha-Diol-3,20-Dione in the cytosol. 21-Deoxycortisol, Hydrogen-Donor:Oxygen Oxidoreductase (21-Hydroxylating) (EC 1.14.99.10), encoded by CYP21A2 or CYP21A2 or CYP21A2.
- NADP+ + Cortisol → H+ + NADPH + Cortisone in the cytosol. 11Beta-Hydroxysteroid Dehydrogenase (EC 1.1.1.146), encoded by HSD11B1. PMID 1885595.
- H+ + NADPH + 4-Methylpentanal → NADP+ + 4-Methylpentan-1-Ol in the cytosol. Aldehyde Reductase (EC 1.1.1.21), encoded by AKR1B1 or AKR1B10. PMID 8645003.
- Oxygen + 2 H+ + 20-Hydroxycholesterol + 2 Reduced-Adrenal-Ferredoxin → H2O + 2 Oxidized-Adrenal-Ferredoxin + Cholest-5-En-3Beta,20R,22R-Triol in the cytosol. 20Alpha-Hydroxycholesterol:Oxygen Oxidoreductase (Side-Chain-Cleaving) (EC 1.14.15.6), encoded by CYP11A1.
- H2O + Pregnenolone Sulfate ⇌ H+ + Sulfate + Pregnenolone in the cytosol. Steryl-Sulfatase (EC 3.1.6.2), encoded by STS. PMID 10049998, 1606923.
- NAD+ + Pregnenolone → H+ + NADH + Progesterone in the cytosol. 3 Beta-Hydroxysteroid Dehydrogenase/Delta 5->4-Isomerase Type I (EC 5.3.3.1), encoded by HSD3B1. PMID 16023337. progesterone prduction measured after the incubation of human granulosa cells with pregnenolone
- H+ + NADPH + Progesterone → NADP+ + (20S)-20-Hydroxypregn-4-En-3-One in the cytosol. Aldo-Keto Reductase Family 1, Member C1 (Chlordecone Reductase (EC 1.1.1.149), encoded by AKR1C1. PMID 8486699.
- Oxygen + H+ + NADPH + Progesterone → H2O + NADP+ + 17Alpha-Hydroxyprogesterone in the cytosol. Steroid 17Alpha-Monooxygenase (EC 1.14.99.9), encoded by CYP17A1. PMID 10406467.
- Oxygen + H+ + NADPH + Progesterone → H2O + NADP+ + 11Beta-Hydroxyprogesterone in the cytosol. Progesterone, Reduced Ferredoxin:Oxygen Oxidoreductase (11-Hydroxylating) (EC 1.14.15.4), encoded by CYP11B1 or CYP11B2.
- NADP+ + 5Alpha-Pregnane-3,20-Dione ⇌ H+ + NADPH + Progesterone in the cytosol. Transferred to 1.3.1.30 And 1.3.1.22, no gene assigned.
- Oxygen + H+ + NADPH + Progesterone → 11-Deoxycorticosterone + H2O + NADP+ in the cytosol. Steroid 21-Monooxygenase (EC 1.14.99.10), encoded by CYP21A2 or CYP21A2 or CYP21A2. PMID 3487786, 3038528.
- 11-Deoxycorticosterone + Oxygen + 2 H+ + Reduced-Ferredoxin → H2O + Corticosterone + Oxidized-Ferredoxin in the cytosol. 11-Deoxycorticosterone, Reduced Ferredoxin:Oxygen Oxidoreductase (11-Hydroxylating) (EC 1.14.15.4), encoded by CYP11B1 or CYP11B2.
- 3'-Phosphoadenylyl Sulfate + Pregnenolone → H+ + Adenosine 3,5-Bismonophosphate + Pregnenolone Sulfate in the cytosol. Steroid Sulfotransferase (EC 2.8.2.2), encoded by SULT2A1 or SULT2B1 or SULT1A3. PMID 12145317, 9799594.
- Oxygen + H+ + NADPH + Pregnenolone → H2O + NADP+ + 21-Hydroxypregnenolone in the cytosol. Formation of 21-Hydroxypregnenolone (EC 1.14.99.10), encoded by CYP21A2. PMID 21962087. smiley solution for gap filling
- Oxygen + H+ + NADPH + Pregnenolone → H2O + NADP+ + 21-Hydroxypregnenolone in the cytosol. Pregnenolone, Hydrogen-Donor:Oxygen Oxidoreductase (21-Hydroxylating) (EC 1.14.99.10), encoded by CYP21A2 or CYP21A2 or CYP21A2.
- NAD+ + 21-Hydroxypregnenolone → 11-Deoxycorticosterone + H+ + NADH in the cytosol. 3Beta-Hydroxy-Delta5-Steroid Dehydrogenase (EC 1.1.1.145, 5.3.3.1), encoded by HSD3B1 or HSD3B2.
- Oxygen + H+ + NADPH + Pregnenolone → H2O + NADP+ + 3Beta,7Alpha-Dihydroxy-5-Pregnen-20-One in the cytosol. Pregnenolone, NADPH:Oxygen Oxidoreductase (7Alpha-Hydroxylating) (EC 1.14.13.100), encoded by CYP7B1.
- NAD+ + Pregnenolone → H+ + NADH + Pregn-5-Ene-3,20-Dione in the cytosol. 3Beta-Hydroxy-Delta5-Steroid Dehydrogenase (EC 1.1.1.145), encoded by HSD3B1 or HSD3B2. PMID 2243100, 2770297, 1944309, 12832414.
- Pregn-5-Ene-3,20-Dione → Progesterone in the cytosol. Steroid Delta-Isomerase (EC 5.3.3.1), encoded by HSD3B1 or HSD3B2. PMID 2243100, 2770297, 1944309, 12832414.
- H2O + 17Alpha-Hydroxypregnenolone Sulfate ⇌ H+ + Sulfate + 17Alpha-Hydroxypregnenolone in the Golgi apparatus. Steryl-Sulfatase (EC 3.1.6.2), encoded by STS. PMID 10049998, 1606923.
- H2O + Cholesterol Sulfate ⇌ H+ + Cholesterol + Sulfate in the Golgi apparatus. Steryl-Sulfatase (EC 3.1.6.2), encoded by STS. PMID 10049998, 1606923. IT - fixed proton
- H2O + Pregnenolone Sulfate ⇌ H+ + Sulfate + Pregnenolone in the Golgi apparatus. Steryl-Sulfatase (EC 3.1.6.2), encoded by STS. PMID 10049998, 1606923. IT - fixed proton
- H2O + 17Alpha-Hydroxypregnenolone Sulfate ⇌ H+ + Sulfate + 17Alpha-Hydroxypregnenolone in the lysosome. Steryl-Sulfatase (EC 3.1.6.2), encoded by STS. PMID 10049998, 1606923.
- H2O + Cholesterol Sulfate ⇌ H+ + Sulfate + Cholesterol in the lysosome. Steryl-Sulfatase (EC 3.1.6.2), encoded by STS. PMID 10049998, 1606923. IT - fixed proton
- H2O + Pregnenolone Sulfate ⇌ H+ + Sulfate + Pregnenolone in the lysosome. Steryl-Sulfatase (EC 3.1.6.2), encoded by STS. PMID 10049998, 1606923. IT - fixed proton
- Oxygen + NADPH + 17Alpha-Hydroxypregnenolone → H2O + NADP+ + Acetate + 3Beta-Hydroxyandrost-5-En-17-One in the mitochondrion. RE1134 (EC 2.4.1.17), encoded by CYP17A1. PMID 10049998, 7578007.
- H+ + NADH + 16Alpha-Hydroxyestrone → NAD+ + Estriol in the endoplasmic reticulum. ESTR2r (EC 6.2.1.2), no gene assigned.
- Oxygen + H+ + NADPH + Cholesterol → H2O + NADP+ + Cholest-5-En-3Beta,22R-Diol in the mitochondrion. HMR 1927 (EC 1.14.13.-), encoded by COQ6 or CYP2E1 or CYP4V2. PMID 9578606, 3024157.
- Oxygen + H+ + NADPH + Cholest-5-En-3Beta,22R-Diol → H2O + NADP+ + Cholest-5-En-3Beta,20R,22R-Triol in the mitochondrion. 22Beta-Hydroxycholesterol:Oxygen Oxidoreductase (Side-Chain-Cleaving) (EC 1.14.15.16), encoded by CYP11A1. PMID 3024157, 9578606.
- Oxygen + H+ + NADPH + Cholest-5-En-3Beta,20R,22R-Triol → 2 H2O + NADP+ + 4-Methylpentanal + Pregnenolone in the mitochondrion. 20Alpha, 22Beta-Dihydroxycholesterol, Ferredoxin:Oxygen Oxidoreductase (Side-Chain-Cleaving) (EC 1.14.15.16), encoded by CYP11A1. PMID 9578606, 3024157.
- NADP+ + 3Alpha-Hydroxy-5Alpha-Pregnan-20-One ⇌ H+ + NADPH + 5Alpha-Pregnane-3,20-Dione in the cytosol. 3Alpha-Hydroxysteroid 3-Dehydrogenase (Re-Specific) (EC 1.1.1.213), encoded by AKR1C2 or AKR1C1 or AKR1C3 or AKR1C4.
- Iodine + L-Tyrosine → H+ + 3-Iodo-L-Tyrosine + Hydroiodic Acid in the cytosol. HMR_6793 (EC 1.11.1.8), encoded by TPO.
- 3-Iodo-L-Tyrosine + Iodine → H+ + 3,5-Diiodo-L-Tyrosine + Hydroiodic Acid in the cytosol. HMR_6794 (EC 1.11.1.8), encoded by TPO.
- H2O + 3Alpha,7Alpha,12Alpha-Trihydroxy-5Beta-Cholest-24-Enoyl Coenzyme A → (24R,25R)-3Alpha,7Alpha,12Alpha,24-Tetrahydroxy-5Beta-Cholestan-26-Oyl Coenzyme A in the mitochondrion. 3Alpha, 7Alpha, 12Alpha-Trihydroxy-5Beta-Cholest-24-Enoyl Coenzyme A Hydratase (EC 4.2.1.107), encoded by HSD17B4. PMID 10709654.
- NAD+ + (24R,25R)-3Alpha,7Alpha,12Alpha,24-Tetrahydroxy-5Beta-Cholestan-26-Oyl Coenzyme A ⇌ H+ + NADH + 3A,7A,12A-Trihydroxy-5B-24-Oxocholestanoyl Coenzyme A in the mitochondrion. 3-Hydroxyacyl Coenzyme A Dehydrogenase (EC 1.1.1.35, 1.1.1.211), encoded by HSD17B10 or HADHA or HADH. PMID 10709654.
- 3'-Phosphoadenylyl Sulfate + Estrone → H+ + Adenosine 3,5-Bismonophosphate + Estrone 3-Sulfate in the cytosol. Estrogen Sulfotransferase (EC 2.8.2.4), encoded by SULT1E1 or SULT1A1 or SULT1A1 or SULT1A1 or SULT1A1 or SULT1A1 or SULT1A3. PMID 11535246, 8185618.
- H2O + Estrone 3-Sulfate → H+ + Estrone + Sulfate in the cytosol. Steryl-Sulfatase (EC 3.1.6.2), encoded by STS. PMID 2668275, 6957717.
- H+ + NADPH + Estrone ⇌ NADP+ + Estradiol in the cytosol. Testicular 17-Beta-Hydroxysteroid Dehydrogenase (EC 1.1.1.62), encoded by HSD17B1 or HSD17B8. PMID 12943747. direct enzymatic rates quantified in human brain tissue